MIR3616 (Homo sapiens): relations recorded in Comparative Toxicogenomics Database

MIR3616 is affected by chromium(6+) [PMID 35101437].